Nutrient Scarcity in a New Defined Medium Reveals Metabolic Resistance to Antibiotics in the Fish Pathogen Piscirickettsia salmonis
Nutrient Scarcity in a New Defined Medium Reveals Metabolic Resistance to Antibiotics in the Fish Pathogen Piscirickettsia salmonis. Javiera Ortiz-Severín, et al. Front Microbiol. 2021;12:734239. PMC8542936, F9

Downregulation of central metabolic pathways in P. salmonis growing in CMMAB with amp. Genes differentially expressed between P. salmonis grown in the CMMAB amp medium and the Austral-SRS medium were mapped to glycolysis, the TCA cycle, pentose phosphate pathway, nucleotide, and amino acid metabolism using the genome-scale model iPS584 for this pathogen. Expression levels are shown as log2 fold-change values; downregulated genes are in green and upregulated genes are in red.
